Canonical (yellow background) and non-canonical (red background) Wnt/Beta-catenin signaling pathways are related to mechanical elements and actions responsible for cell polarization, migration and tissue organization
Emergent complexity of the cytoskeleton: from single filaments to tissue. F. Huber, et al. Adv Phys. 2013 Jan;62(1):1-112. PMC3985726, Figure 47

The canonical (yellow background) and non-canonical (red background) Wnt/β-catenin signaling pathways are related to mechanical elements and actions responsible for cell polarization, migration and tissue organization. Blue background stands for membrane bound receptors. β-catenin is a major player and is permanently created and degraded by the APC complex. It is important for linking the cytoskeleton to the cell membrane and to neighboring cells but also as a gene transcription factor. If it is over-expressed or if APC is not working properly developmental genes are activated and the cell is less adhesive and the epithelial-mesenchymal transition is induced with cell migration and proliferation. These are features of malignant tumors. The Wnt pathway is further directly linked to pathways controlling the activity and structure of the cytoskeleton: Rac, Cdc42, and Rho. It was recently discovered that IPGAP1 has a major regulatory function for actin and MT cytoskeleton. This is also the case for the APC-Asef complex. The illustration combines different sources as indicated by numbers on a white background. 1: [], 2: [], 3:[], 4: [,], 5: [].

Text mining of the figure suggests these Homo sapiens genes: IQGAP1, APC, RHO
